# Uba52
Organism: Mus musculus
Protein name: Ubiquitin-ribosomal protein eL40 fusion protein

Receptors in cell-cell communication lists:
- Acvr1 (Activin receptor type-1): listed by OmniPath ligrecextra; PMID 15761153
- Adrb2 (Beta-2 adrenergic receptor): listed by OmniPath ligrecextra
- Agtr1a (Type-1 angiotensin II receptor A): listed by OmniPath ligrecextra
- Agtr1b (Type-1 angiotensin II receptor B): listed by OmniPath ligrecextra
- Bmpr1b (Bone morphogenetic protein receptor type-1B): listed by OmniPath ligrecextra; PMID 15761153
- E9QK53: listed by OmniPath ligrecextra
- Egfr (Epidermal growth factor receptor): listed by OmniPath ligrecextra
- Erbb2 (Receptor tyrosine-protein kinase erbB-2): listed by OmniPath ligrecextra; PMID 19218427, 19933325
- Fshr (Follicle-stimulating hormone receptor): listed by OmniPath ligrecextra; PMID 12960054
- Ldlr (Low-density lipoprotein receptor): listed by OmniPath ligrecextra
- Notch1 (Neurogenic locus notch homolog protein 1): listed by OmniPath ligrecextra; PMID 17909182, 20823234, 25344755
- Smad3 (SMAD family member 3): listed by OmniPath ligrecextra
- Tgfbr1 (TGF-beta receptor type-1): listed by OmniPath ligrecextra; PMID 15761153
- Tgfbr2 (TGF-beta receptor type-2): listed by OmniPath ligrecextra
- Tlr4 (Toll-like receptor 4): listed by OmniPath ligrecextra